# T-box(Trp) regulon

Organism: Bacillus subtilis subsp. subtilis str. 168
Source: RegPrecise 3
Regulator type: RNA regulatory element
Size: 3 genes in 2 operons
Method: comparative genomics reconstruction; positions are relative to the first gene's start codon

Regulated operons:
Operon trpS
  Element: AAAGCTTGCTATGAA... at -274 (score 136)
  trpS (BSU11420): Tryptophanyl-tRNA synthetase (EC 6.1.1.2)
Operon rtpA-ycbK
  Element: TAACAATCGTGAGGA... at -344 (score 122.3)
  rtpA (BSU02530): Anti-TRAP regulator
  ycbK (BSU02540): Permeases of the drug/metabolite transporter (DMT) superfamily

Biological process: Amino acid metabolism
Effector: Trp-tRNA
Regulator family: RF00230
Regulog: T-box(Trp) - Bacillales
